calycosin 7-O-glucoside biosynthesis (MetaCyc pathway; reactions matched in BKMS-react)

-  (EC 2.4.1): UDP-alpha-D-glucose + calycosin = calycosin 7-O-glucoside + UDP + H+
   note: natural substrates
   ids: MetaCyc RXN-16373
Gene names in square brackets are Swiss-Prot proteins with that EC number.